KEGG pathway: Dioxin degradation

27 reactions in ModelSEED biochemistry, ordered through shared intermediates.

1. rxn00171 | acetaldehyde:NAD+ oxidoreductase (CoA-acetylating) | NAD + CoA + Acetaldehyde <=> NADH + Acetyl-CoA + H+ | EC 1.2.1.10; dG'0 -4.9 +/- 0.6 kcal/mol (openTECR)
2. rxn00540 | 4-hydroxy-2-oxopentanoate pyruvate-lyase (acetaldehyde-forming) | Pyruvate + Acetaldehyde <=> 4-Hydroxy-2-oxovalerate | EC 4.1.3.39; dG'0 -2.4 +/- 0.5 kcal/mol (eQuilibrator)
3. rxn01893 | R02601 | H2O + Oxopent-4-enoate <=> 4-Hydroxy-2-oxovalerate | EC 4.2.1.80; dG'0 -5.1 +/- 0.5 kcal/mol (eQuilibrator)
4. rxn03573 | biphenyl,NADH:oxygen oxidoreductase (2,3-hydroxylating) | NADH + O2 + H+ + 4-Chlorobiphenyl => NAD + cis-2,3-Dihydro-2,3-dihydroxy-4'-chlorobiphenyl | EC 1.14.12.18
5. rxn03556 | cis-2,3-dihydro-2,3-dihydroxy-4'-chlorobiphenyl:NAD+ oxidoreductase | NAD + cis-2,3-Dihydro-2,3-dihydroxy-4'-chlorobiphenyl => NADH + H+ + 2,3-Dihydroxy-4'-chlorobiphenyl | EC 1.3.1.56
6. rxn03559 | 2,3-Dihydroxy-4'-chlorobiphenyl:oxygen 1,2-oxidoreductase (decyclizing) | O2 + 2,3-Dihydroxy-4'-chlorobiphenyl => H+ + 2-Hydroxy-6-oxo-6-(4'-chlorophenyl)-hexa-2,4-dienoate | EC 1.13.11.39
7. rxn03660 | 2-Hydroxy-6-oxo-6-(4'-chlorophenyl)-hexa-2,4-dienoate benzoylhydrolase | H2O + 2-Hydroxy-6-oxo-6-(4'-chlorophenyl)-hexa-2,4-dienoate => H+ + Oxopent-4-enoate + 4-Chlorobenzoate | EC 3.7.1.8
8. rxn03574 | R05262 | NADPH + O2 + H+ + 4-Chlorobiphenyl => NADP + cis-2,3-Dihydro-2,3-dihydroxy-4'-chlorobiphenyl | EC 1.14.12.18
9. rxn03575 | biphenyl,NADH2:oxygen oxidoreductase (2,3-hydroxylating) | NADH + O2 + H+ + Biphenyl => NAD + cis-2,3-Dihydro-2,3-dihydroxybiphenyl | EC 1.14.12.18
10. rxn03554 | cis-3-phenylcyclohexa-3,5-diene-1,2-diol:NAD+ oxidoreductase | NAD + cis-2,3-Dihydro-2,3-dihydroxybiphenyl => NADH + H+ + 3-Phenylcatechol | EC 1.3.1.56
11. rxn02478 | Biphenyl-2,3-diol:oxygen 1,2-oxidoreductase (decyclizing) | O2 + 3-Phenylcatechol => H+ + 2,6-Dioxo-6-phenylhexa-3-enoate | EC 1.13.11.39
12. rxn01898 | 2,6-dioxo-6-phenylhexa-3-enoate benzoylhydrolase | H2O + 2,6-Dioxo-6-phenylhexa-3-enoate => H+ + Benzoate + Oxopent-4-enoate | EC 3.7.1.8; dG'0 -8.5 +/- 0.5 kcal/mol (eQuilibrator)
13. rxn03576 | biphenyl,NADH:oxygen oxidoreductase (2,3-hydroxylating) | NADPH + O2 + H+ + Biphenyl => NADP + cis-2,3-Dihydro-2,3-dihydroxybiphenyl | EC 1.14.12.18
14. rxn03714 | 9H-carbazole,NADH:oxygen oxidoreductase (2,3-hydroxylating) | NADH + O2 + H+ + Carbazole => NAD + 2'-Aminobiphenyl-2,3-diol | EC 1.14.12.22
15. rxn03715 | R05415 | O2 + 2'-Aminobiphenyl-2,3-diol => H+ + 2-Hydroxy-6-oxo-(2'-aminophenyl)-hexa-2,4-dienoate | EC 1.13.11.-, 1.13.11.39
16. rxn03666 | 2-hydroxy-6-oxo-(2'-aminophenyl)-hexa-2,4-dienoate benzoylhydrolase | H2O + 2-Hydroxy-6-oxo-(2'-aminophenyl)-hexa-2,4-dienoate => H+ + Anthranilate + Oxopent-4-enoate | EC 3.7.1.-, 3.7.1.13; dG'0 -12.3 +/- 0.6 kcal/mol (eQuilibrator)
17. rxn03734 | R05434 | NADH + O2 + H+ + Dibenzofuran => NAD + 2,2',3-Trihydroxybiphenyl | EC 1.14.12.-
18. rxn03711 | R05411 | O2 + 2,2',3-Trihydroxybiphenyl => H+ + 2-Hydroxy-6-oxo-6-(2-hydroxyphenyl)-hexa-2,4-dienoate | EC 1.13.11.-
19. rxn03661 | 2-hydroxy-6-oxo-6-(2-hydroxyphenyl)-hexa-2,4-dienoate benzoylhydrolase | H2O + 2-Hydroxy-6-oxo-6-(2-hydroxyphenyl)-hexa-2,4-dienoate => H+ + Oxopent-4-enoate + SALC | EC 3.7.1.8; dG'0 -12.2 +/- 0.6 kcal/mol (eQuilibrator)
20. rxn00589 | salicylate,NADH:oxygen oxidoreductase (1-hydroxylating, decarboxylating) | NADH + O2 + 2 H+ + SALC => H2O + NAD + CO2 + Catechol | EC 1.14.13.1
21. rxn03739 | R05439 | NADH + O2 + H+ + Dibenzo-p-dioxin => NAD + 2,2',3-Trihydroxydiphenylether | EC 1.14.12.-
22. rxn03713 | R05413 | O2 + 2,2',3-Trihydroxydiphenylether => H+ + 2-Hydroxy-6-oxo-6-(2-hydroxyphenoxy)-hexa-2,4-dienoate | EC 1.13.11.-
23. rxn03662 | 2-hydroxy-6-oxo-6-(2-hydroxyphenoxy)-hexa-2,4-dienoate benzoylhydrolase | H2O + 2-Hydroxy-6-oxo-6-(2-hydroxyphenoxy)-hexa-2,4-dienoate => H+ + Catechol + 2-Hydroxymuconate | EC 3.7.1.-, 3.7.1.8; dG'0 -12.2 +/- 0.8 kcal/mol (eQuilibrator)
24. rxn02788 | R03966 | 2-Hydroxymuconate <=> 4-Oxalocrotonate | EC 5.3.2.-, 5.3.2.6; dG'0 -3.9 +/- 0.2 kcal/mol (eQuilibrator)
25. rxn01894 | 4-Oxalocrotonate carboxy-lyase | H+ + 4-Oxalocrotonate => CO2 + Oxopent-4-enoate | EC 4.1.1.77
26. rxn16354 | 9H-carbazole,NADPH:oxygen oxidoreductase (2,3-hydroxylating) | NADPH + O2 + H+ + Carbazole => NADP + 2'-Aminobiphenyl-2,3-diol | EC 1.14.12.22
27. rxn02948 | R04223 | H2O + H+ + 4-Oxalocrotonate => CO2 + 4-Hydroxy-2-oxovalerate | EC 4.1.1.-